Relations between molecules in a Homo sapiens pathway from PathBank.
These relations were computed from reaction records, so a cited paper may support only one of the underlying steps.

Each of ABCC8, ABCC9, KCNA5, KCND3, KCNE1, KCNE2, KCNH2, KCNIP2, KCNJ11, KCNJ2, KCNJ3, KCNJ4, KCNJ5, KCNJ8, KCNK1, KCNQ1 catalyses a step that precedes the step catalysed by ATP1A1, ATP1A2, ATP1A3, ATP1A4, ATP1B1, ATP1B2, ATP1B3, FXYD2 [PMID 2430951, 2477373, 2559024, 2838329, 8798450, 8918259 and 64 more]; HCN4.
Each of ALG10B, SNTA1, SNTB1, SNTB2 catalyses a step that precedes the step catalysed by ATP1A1, ATP1A2, ATP1A3, ATP1A4, ATP1B1, ATP1B2, ATP1B3, FXYD2, HCN4.
Each of ATP1A1, ATP1A2, ATP1A3, ATP1A4, ATP1B1, ATP1B2, ATP1B3, FXYD2 catalyses a step that precedes the step catalysed by ABCC8, ABCC9, KCNA5, KCND3, KCNE1, KCNE2, KCNH2, KCNIP2, KCNJ11, KCNJ2, KCNJ3, KCNJ4, KCNJ5, KCNJ8, KCNK1, KCNQ1 [PMID 2430951, 2477373, 2559024, 2838329, 8798450, 8918259 and 64 more]; ALG10B, SNTA1, SNTB1, SNTB2; DLG1, SCN5A, SCNN1A, SCNN1B, SCNN1D, SCNN1G [PMID 1309946, 1325650, 2430951, 2477373, 2559024, 2838329 and 51 more]; SLC8A1 [PMID 1374913, 2430951, 2477373, 2559024, 2838329, 8021246 and 12 more].
Each of CACNA1C, CACNA2D2, CACNB1, TRPV5 catalyses a step that precedes the step catalysed by RYR2; SLC8A1 [PMID 1309948, 1374913, 2457808, 2844759, 5961668, 6218823 and 54 more].
Each of CACNA1G, CACNA1H catalyses a step that precedes the step catalysed by RYR2, SLC8A1.
Each of DLG1, SCN5A, SCNN1A, SCNN1B, SCNN1D, SCNN1G catalyses a step that precedes the step catalysed by ATP1A1, ATP1A2, ATP1A3, ATP1A4, ATP1B1, ATP1B2, ATP1B3, FXYD2 [PMID 1309946, 1325650, 2430951, 2477373, 2559024, 2838329 and 51 more]; HCN4.
HCN4 catalyses a step that precedes the step catalysed by ABCC8, ALG10B, DLG1, KCNA5, KCND3, KCNE1, KCNE2, KCNH2, KCNIP2, KCNJ2, KCNJ3, KCNJ4, KCNJ5, KCNJ8, KCNK1, KCNQ1, SCN5A, SCNN1A, SCNN1B, SCNN1D, SCNN1G, SLC8A1, SNTA1, SNTB1, SNTB2; ABCC9, KCNJ11 [PMID 9023774, 9230439, 9452476, 9831708, 10025409, 10219239 and 55 more].
SLC8A1 catalyses a step that precedes the step catalysed by ATP1A1, ATP1A2, ATP1A3, ATP1A4, ATP1B1, ATP1B2, ATP1B3, FXYD2 [PMID 1374913, 2430951, 2477373, 2559024, 2838329, 8021246 and 12 more]; CACNA1C, CACNA2D2, CACNB1, TRPV5 [PMID 1309948, 1374913, 2457808, 2844759, 5961668, 6218823 and 54 more]; CACNA1G, CACNA1H, HCN4.
Each of ABCC8, ABCC9, KCNA5, KCND3, KCNE1, KCNE2, KCNH2, KCNIP2, KCNJ11, KCNJ2, KCNJ3, KCNJ4, KCNJ5, KCNJ8, KCNK1, KCNQ1 controls transport of the chemical potassium(1+) [PMID 9023774, 9230439, 9452476, 9831708, 10025409, 10219239 and 51 more].
Each of ALG10B, DLG1 controls transport of the chemical potassium(1+).
Each of ATP1A1, ATP1A2, ATP1A3, ATP1A4, ATP1B1, ATP1B2, ATP1B3 controls transport of the chemical sodium(1+) [PMID 2430951, 2477373, 2559024, 2838329, 8798450, 8918259 and 7 more]; potassium(1+) [PMID 2430951, 2477373, 2559024, 2838329, 8798450, 8833915 and 10 more].
Each of CACNA1C, CACNA2D2 controls transport of the chemical calcium(2+) [PMID 1309948, 2457808, 2844759, 5961668, 6218823, 7641683 and 63 more].
Each of CACNA1G, CACNA1H controls transport of the chemical calcium(2+).
Each of CACNB1, TRPV5 controls transport of the chemical calcium(2+) [PMID 1309948, 2457808, 2844759, 5961668, 6218823, 8107964 and 49 more].
FXYD2 controls transport of the chemical potassium(1+), sodium(1+) [PMID 2430951, 2477373, 2559024, 2838329, 8798450, 8918259 and 7 more].
HCN4 controls transport of the chemical sodium(1+); potassium(1+) [PMID 9023774, 9230439, 9452476, 9831708, 10025409, 10219239 and 51 more].
RYR2 controls transport of the chemical calcium(2+) [PMID 2298749, 2321095, 2536303, 7588753, 8809036, 9395096 and 10 more].
Each of SCN5A, SCNN1A, SCNN1B, SCNN1D, SCNN1G controls transport of the chemical sodium(1+) [PMID 1309946, 1325650, 7720699, 8626462, 8987816, 9037075 and 38 more].
SLC8A1 controls transport of the chemical calcium(2+), sodium(1+) [PMID 1374913, 8021246, 12406570, 20298697, 26421717].
Each of SNTA1, SNTB1, SNTB2 controls transport of the chemical sodium(1+).
Found in complexes with one another: ATP1A1, ATP1A2, ATP1A3, ATP1A4, ATP1B1, ATP1B2, ATP1B3, FXYD2 [PMID 14681455, 18075585, 19542013, 21228272, 25772291, 35803952 and 1 more].
Found in complexes with one another: ABCC8, ABCC9, KCNJ11, KCNJ8 [PMID 9182806, 9382894, 9488482, 9831708, 10194514, 14681455 and 6 more].
Found in complexes with one another: SCN5A, SNTA1, SNTB1, SNTB2 [PMID 14681455, 19899002, 29068540].
Found in complexes with one another: ALG10B, KCNE2, KCNH2 [PMID 10219239, 14681455].
Found in complexes with one another: CACNA1C, CACNA2D2, CACNB1.
Found in complexes with one another: CACNA1G, CACNA1H.
Found in complexes with one another: DLG1, KCNA5.
Found in complexes with one another: KCND3, KCNIP2.
Found in complexes with one another: KCNE1, KCNQ1 [PMID 12623297, 14681455, 20974964, 25037568].
Found in complexes with one another: KCNJ2, KCNJ4.
Found in complexes with one another: KCNJ3, KCNJ5 [PMID 9478984, 9765280, 14681455].
Found in complexes with one another: TPM1, TPM2.

Genes (45): ABCC8, ABCC9, ALG10B, ATP1A1, ATP1A2, ATP1A3, ATP1A4, ATP1B1, ATP1B2, ATP1B3, CACNA1C, CACNA1G, CACNA1H, CACNA2D2, CACNB1, DLG1, FXYD2, HCN4, KCNA5, KCND3, KCNE1, KCNE2, KCNH2, KCNIP2, KCNJ11, KCNJ2, KCNJ3, KCNJ4, KCNJ5, KCNJ8, KCNK1, KCNQ1, RYR2, SCN5A, SCNN1A, SCNN1B, SCNN1D, SCNN1G, SLC8A1, SNTA1, SNTB1, SNTB2, TPM1, TPM2, TRPV5
Small molecules (3): calcium(2+); potassium(1+); sodium(1+)

Pathway: Ibutilide Action Pathway